Sodium channel subunit beta-1 (gene SCN1B, UniProt Q17QN4, BMDBP02286)

Organism: Bos taurus
Type: enzyme
General function: Involved in sodium channel activity
Specific function: Crucial in the assembly, expression, and functional modulation of the heterotrimeric complex of the sodium channel. The subunit beta-1 can modulate multiple alpha subunit isoforms from brain, skeletal muscle, and heart. Its association with NFASC may target the sodium channels to the nodes of Ranvier of developing axons and retain these channels at the nodes in mature myelinated axons (By similarity).

Associated metabolites
Sodium